Reaction: galactarate(2-) (CHEBI:16537) => 3-deoxy-D-threo-hex-2-ulosarate(2-) (CHEBI:78267) + water (CHEBI:15377)

Mechanism proposal 1 (rating 3 of 3): Proton abstraction is performed by His 292 followed by general acid-catalysed dehydration by His 191. H292 then facilitates tautomerisation to the final product, 2-keto-3-deoxy-galactarate.
Step 1. 
References: (PMID:24926996)

Catalytic residues:
- Glu317: 
- Asp189: 
- Asp265: 
- Glu242: 
- Glu242 (Glu242 in PDB 4jn7 chain A, CATH 3.20.20.120): metal ligand
- His292 (His292 in PDB 4jn7 chain A, CATH 3.20.20.120): proton shuttle (general acid/base)
- His292: 
- Asp189 (Asp189 in PDB 4jn7 chain A, CATH 3.20.20.120): metal ligand
- His191 (His191 in PDB 4jn7 chain A, CATH 3.20.20.120): proton shuttle (general acid/base)
- Glu216 (Glu216 in PDB 4jn7 chain A, CATH 3.20.20.120): metal ligand
- Asp265 (Asp265 in PDB 4jn7 chain A, CATH 3.20.20.120): modifies pKa
- His191: 
- Glu216: 

The enzyme is galactarate dehydratase (type III) (EC 4.2.1.158), M-CSA entry 503. Reference protein: B9JNP7.
Characterized enzymes in the galactarate dehydratase III family catalyse the dehydration of m-galactarate to 2-keto-3-deoxy-galactarate, as part of the synthesis of alpha-ketoglutarate. They differ from previously characterised galactarate dehydratases in the enolase superfamily, utilising some unique catalytic residues. The characterised enzyme from Agrobacterium tumefaciens C58 has also been shown to convert D-galacturonate to 3-deoxy-D-xylo-hexarate or 3-deoxy-D-lyxo-hexarate, an unexpected reaction for an enolase superfamily member, as it involves abstraction of a proton alpha to an aldehyde group rather than a proton alpha to a carboxylate group.
